Pathway figure: Pi3k-akt signaling pathway interactions
Paper: A comprehensive investigation using meta-analysis and bioinformatics on miR-34a-5p expression and its potential role in head and neck squamous cell carcinoma. Jixi Li, et al. Am J Transl Res. 2018;10(8):2246-2263. PMC6129509, F10
Possible Homo sapiens genes, matched automatically to the figure's text: CDK2, CDK4, CCNE1, BRCA1, LAMC1, COL4A1, FGF11

Caption: The PPI network to show links of the relationship among the 7 genes associated with the pi3k-akt signaling pathway. The nodes represent various predicted genes of pi3k-akt signaling pathway. The lines are interactions between nodes.
